IWS1
Type: protein
Organism: Homo sapiens
Identifier: Q96ST2
Protein name: Protein IWS1 homolog

Curated causal relations that act on it:
- AKT3 (RAC-gamma serine/threonine-protein kinase) up-regulates the activity of IWS1 by phosphorylation at Ser720 (PQRRRMNsTGGQTPR), Thr721 (QRRRMNStGGQTPRR).
  Evidence (PMID 24462114; Homo sapiens, NCI-H522 cell): The data presented in this report confirmed the differential phosphorylation of IWS1 at Ser720/Thr721 by Akt3 and Akt1 and showed that its phosphorylation at this site is required for the recruitment of SetD2 to the Spt6-IWS1-Aly/REF complex.